Candidate Homo sapiens genes, from OCR of the figure and alias matching: SMAD2, SMAD1, SMAD4, SMAD3, SRC, SMAD6, TGFB1, TGFB3, SMAD9, SMAD7, SMAD5, TGFB2, TIMP1

Caption: The figure shows interaction mechanisms between cancer cells and: (1) Hepatocytes: overexpression of TIMP (Tissue inhibitor of metalloproteinase) is presumed to cause poor prognosis in patients. At the same time, TWIST1 (Twist Basic Helix–Loop–Helix Transcription Factor 1) and FAM27L (Family With Sequence Similarity 27-Like) expression disruption, as well as the same probably in case of insulin growth factor 1 (IGF-1) may lead to metastases formation. (2) Normal healthy cells: overexpression of Wnt protein causes the up-regulation of IL-15 (interleukin-15), which is the probable cause of the excessive epithelial to mesenchymal transition (EMT). After several subsequent processes, the process of carcinogenesis is presumably induced. (3) Interactions between cancer cells and pleural/peritoneal cells, as well as between cancer cells and cancer-associated fibroblasts (CAFs) have one significant molecule in common—it is TGF-β (transforming growth factor beta), whose overexpression leads to CAFs recruitment. The main probable reasons of TGF-β overexpression is the expression of angiopoietin-like 4 (ANGPT4L) which acts via Smad signalling pathway.
Paper: The role of the cell–cell interactions in cancer progression. Katarzyna Kamińska, et al. J Cell Mol Med. 2015 Feb;19(2):283-296. PMC4407603, F2
Pathway figure: Figure shows interaction mechanisms between cancer cells and: (1) Hepatocytes: overexpression of TIMP (Tissue inhibitor of metalloproteinase) is presumed to cause poor prognosis in patients
